4-[N-gamma-L-glutamyl-)-p-(beta-aminoethyl)phenoxy-methyl]-2-(aminomethyl)furan (cpd24820) in ModelSEED biochemistry

formula C19H26N3O5, charge 1, mass 375.0; SMILES [NH3+]Cc1cc(COc2ccc(CCNC(=O)CC[C@H]([NH3+])C(=O)[O-])cc2)co1; InChIKey NYIWEBCNBZGUSO-KRWDZBQOSA-O

Synonyms: (2S)-2-azaniumyl-5-{[2-(4-{[5-(azaniumylmethyl)furan-3-yl]methoxy}phenyl)ethyl]amino}-5-oxopentanoate; (4-{4-[2-(gamma-L-glutamylamino)ethyl]phenoxymethyl}furan-2-yl)methanamine; 4-[[4-(2-aminoethyl)phenoxy]-methyl]-2-furanmethanamine-glutamate

MetaCyc CPD-7646; ChEBI 88055

Formed in:
- L-Glutamate + p-(beta-aminoethyl)phenoxy-methyl-2-(aminomethyl)furan <=> H2O + 4-[N-gamma-L-glutamyl-)-p-(beta-aminoethyl)phenoxy-methyl]-2-(aminomethyl)furan (rxn24632)
- gamma-glutamyltyramine + 5-(aminomethyl)-3-furanmethanol diphosphate => PPi + 4-[N-gamma-L-glutamyl-)-p-(beta-aminoethyl)phenoxy-methyl]-2-(aminomethyl)furan (rxn41725, EC 2.5.1.131)
- 2 H2O + methanofuran b => 2 L-Glutamate + 4-[N-gamma-L-glutamyl-)-p-(beta-aminoethyl)phenoxy-methyl]-2-(aminomethyl)furan (rxn42902)
- 6 H2O + methanofuran d => 6 L-Glutamate + 4-[N-gamma-L-glutamyl-)-p-(beta-aminoethyl)phenoxy-methyl]-2-(aminomethyl)furan (rxn45023)
Consumed in:
- L-Glutamate + 4-[N-gamma-L-glutamyl-)-p-(beta-aminoethyl)phenoxy-methyl]-2-(aminomethyl)furan <=> H2O + 4-[N-gamma-L-glutamyl-gamma-L-glutamyl-)-p-(beta-aminoethyl)phenoxy-methyl]-2-(aminomethyl)furan (rxn24633)